ATP:(R)-5-phosphomevalonate phosphotransferase
KEGG reaction R03245

Equation:
ATP + (R)-5-Phosphomevalonate <=> ADP + (R)-5-Diphosphomevalonate

Compounds:
- ATP (C00002, C10H16N5O13P3)
- ADP (C00008, C10H15N5O10P2)
- (R)-5-Phosphomevalonate (C01107, C6H13O7P)
- (R)-5-Diphosphomevalonate (C01143, C6H14O10P2)

Substrate-product pairs:
- ATP / ADP (RC00002)
- (R)-5-Phosphomevalonate / (R)-5-Diphosphomevalonate (RC00002)

Pathways:
- Terpenoid backbone biosynthesis (map00900)
- Metabolic pathways (map01100)
- Biosynthesis of secondary metabolites (map01110)

Modules:
- C5 isoprenoid biosynthesis, mevalonate pathway (M00095)

Enzymes:
- phosphomevalonate kinase (EC 2.7.4.2)

Orthologs:
- phosphomevalonate kinase (mvaK2, K00938): budding yeast ERG8; Arabidopsis AT1G31910
- phosphomevalonate kinase (PMVK, K13273): human PMVK

Cross-references:
- RHEA: 16344
